Extracellular exchange in Saccharomyces cerevisiae S288C
Subsystem of iND750, a genome-scale metabolic model of Saccharomyces cerevisiae S288C. It holds 116 reactions.

Boundary reactions, extracellular space, leaves the system: L-Methionine; S-Methyl-L-methionine; Sodium; NMN; Octadecanoate (n-C18:0); Octadecenoate (n-C18:1); Octadecadienoate n C182; Ornithine; Adenosine 3',5'-bisphosphate; Peptide; L-Phenylalanine; (R)-Pantothenate; L-Proline; Putrescine; Pyruvate; D-Ribose; Riboflavin; D-Sorbitol; L Sorbitol; L-Serine; Spermidine; Spermine; L Sorbose; Succinate; Sucrose; Thiamin; Thiamin monophosphate; Thiamine diphosphate; L-Threonine; Thymine; Thymidine; Trehalose; L-Tryptophan; Tetradecanoate (n-C14:0); L-Tyrosine; Uracil; Urea; Uridine; L-Valine; Xanthine; Xanthosine; D-Xylose; Xylitol; Zymosterol; L-Glutamate; Glycine; Glycerol; Guanosine; L-Alanine; Allantoin; Allantoate; S-Adenosyl-L-methionine; D Arabinose; L-Arabinose; L-Arginine; L-Asparagine; L-Aspartate; Biotin; Choline; Citrate; CO2; L-Carnitine; Cytosine; L-Cysteine; Cytidine; Deoxyadenosine; 7,8-Diaminononanoate; Deoxycytidine; Deoxyguanosine; Deoxyinosine; DTTP; Deoxyuridine; Ergosterol; Ethanol; FMN; Formate; D-Fructose; Fumarate; D-Galactose; D-Glucosamine 6-phosphate; Glycolaldehyde; L-Glutamine; Oxidized glutathione; Guanine; H+; Hexadecanoate (n-C16:0); Hexadecenoate (n-C16:1); L-Histidine; Hypoxanthine; L-Isoleucine; Myo-Inositol; Inosine; Potassium; L-Lactate; L-Leucine; L-Lysine; L-Malate; Maltose; D-Mannose; Melibiose; Adenine; Adenosine; 2-Oxoglutarate; 1 3 beta D Glucan; 4-Aminobutanoate; 5-Amino-4-oxopentanoate; 8-Amino-7-oxononanoate; L Arabinitol; Acetate; Acetaldehyde.

Boundary reactions, extracellular space, both ways: Ammonium; O2; Phosphate; Sulfate; D-Glucose; H2O.